Candidate Homo sapiens genes, from OCR of the figure and alias matching: TUFM, FLNC, RCN1, COL7A1, FHL2, CDK6, CDK4, STMN1, CALU, FLNA, DSC2, ICAM1, KRT10, GBP1, PKP1, DSP, KRT15, DSG3, JUP, EVPL, PTPRF, TOP2A, ATP6V0D1, IVL, DSG2, ATP1B1, KRT13, CRABP2, PPL, SLC2A1

Caption: The 319 significantly proteins (up- and down-regulated) that were found by Benjamini-Hochberg analysis for early stage cervical cancer were applied to the IPA analysis tool. The pathway analysis resulted in the finding of the network “Cardiac Arrythmia, Cardiovascular Disease, Organismal Injury and Abnormalities” containing 29 out of the 319 significant proteins. The network itself consists of 35 proteins. The up-regulated proteins in early stage cervical cancer are marked red and those up-regulated in healthy epithelial cells are marked green. The intensity of the color (red or green) relates to fold-change. Interestingly, almost 50% (13 out of 29) of proteins identified were down-regulated. The symbols shown in the network are explained at http://www.qiagenbioinformatics.com/products/ingenuity-pathway-analysis
Paper: Proteomic alterations in early stage cervical cancer. Coşkun Güzel, et al. Oncotarget. 2018 Apr 6;9(26):18128-18147. PMC5915062, Figure 4
Pathway figure: Proteomic alterations in early stage cervical cancer
